Pathway figure: Mechanisms and therapeutic effects of Gln metabolism modulation in pancreatic cancer
Paper: Beyond the tumor: Enhancing pancreatic cancer therapy through glutamine metabolism and innovative drug delivery. Min Su, et al. J Cell Commun Signal. 2025 Sep;19(3). PMC12240684, F2

Caption: Mechanisms and therapeutic effects of Gln metabolism modulation in pancreatic cancer. The top panel illustrates the highly active Gln metabolism in tumor cells and the corresponding effects of inhibiting this metabolic pathway. Tumor cells depend on Gln for biosynthesis, energy production, and maintaining redox balance, which supports tumor growth and survival. Gln metabolism inhibition disrupts these processes, reducing tumor cell viability. The lower panel highlights therapeutic outcomes: (1) enhancing drug penetration by targeting the extracellular matrix (ECM) and overcoming hypoxia; (2) promoting immune cell infiltration into the tumor microenvironment (TME); (3) reactivating T cells through Gln inhibition, which restores antitumor immune responses; and (4) inducing tumor cell apoptosis. These strategies collectively demonstrate the potential of targeting Gln metabolism to improve PC therapies
